anthranilate 1,2-dioxygenase (deaminating, decarboxylating)
Rhea reaction RHEA:11072

Enzyme classification: EC 1.14.12.1, anthranilate 1,2-dioxygenase (deaminating, decarboxylating)
Equation: anthranilate + NADPH + O2 + 3 H(+) = catechol + NH4(+) + CO2 + NADP(+)
Left side:
- anthranilate: CHEBI:16567; formula C7H6NO2, charge -1; SMILES Nc1ccccc1C(=O)[O-]
- NADPH [NADPH(4−)]: CHEBI:57783; formula C21H26N7O17P3, charge -4; SMILES NC(=O)C1=CN([C@@H]2O[C@H](COP(=O)([O-])OP(=O)([O-])OC[C@H]3O[C@@H](n4cnc5c(N)ncnc54)[C@H](OP(=O)([O-])[O-])[C@@H]3O)[C@@H](O)[C@H]2O)C=CC1
- O2 [dioxygen]: CHEBI:15379; formula O2, charge 0; SMILES O=O
- 3 x H(+) [hydron]: CHEBI:15378; formula H, charge 1; SMILES [H+]
Right side:
- catechol: CHEBI:18135; formula C6H6O2, charge 0; SMILES Oc1ccccc1O
- NH4(+) [ammonium]: CHEBI:28938; formula H4N, charge 1; SMILES [NH4+]
- CO2 [carbon dioxide]: CHEBI:16526; formula CO2, charge 0; SMILES O=C=O
- NADP(+) [NADP(3−)]: CHEBI:58349; formula C21H25N7O17P3, charge -3; SMILES NC(=O)c1ccc[n+]([C@@H]2O[C@H](COP(=O)([O-])OP(=O)([O-])OC[C@H]3O[C@@H](n4cnc5c(N)ncnc54)[C@H](OP(=O)([O-])[O-])[C@@H]3O)[C@@H](O)[C@H]2O)c1
Reaction SMILES (left to right): NC1=C(C(=O)[O-])C=CC=C1.NC(=O)C1=CN([C@@H]2O[C@H](COP(=O)([O-])OP(=O)([O-])OC[C@H]3O[C@@H](N4C=NC5=C4N=CN=C5N)[C@H](OP(=O)([O-])[O-])[C@@H]3O)[C@@H](O)[C@H]2O)C=CC1.O=O.[H+].[H+].[H+]>>OC1=C(O)C=CC=C1.[H][N+]([H])([H])[H].O=C=O.NC(=O)C1=CC=C[N+]([C@@H]2O[C@H](COP(=O)([O-])OP(=O)([O-])OC[C@H]3O[C@@H](N4C=NC5=C4N=CN=C5N)[C@H](OP(=O)([O-])[O-])[C@@H]3O)[C@@H](O)[C@H]2O)=C1
Status: approved, chemically balanced.
Gene Ontology function: GO:0018618 anthranilate 1,2-dioxygenase (deaminating, decarboxylating) activity
Cross-references: MetaCyc 1.14.12.1-RXN; KEGG R00825

Enzymes curated in Swiss-Prot (4 proteins, 2 organisms):
- Acinetobacter baylyi (strain ATCC 33305 / BD413 / ADP1): antA, Anthranilate 1,2-dioxygenase large subunit (O85673; experimental; PMID:11114907); antB, Anthranilate 1,2-dioxygenase small subunit (O85674; experimental; PMID:11114907)
- Burkholderia cepacia (Pseudomonas cepacia): andAd, Anthranilate 1,2-dioxygenase small subunit (Q84BZ2; experimental; PMID:13129960); andAc, Anthranilate 1,2-dioxygenase large subunit (Q84BZ3; experimental; PMID:13129960)

Literature: PMID:14209949
